Complex: PBA1-PBA2 proteasomal chaperone complex
Organism: Saccharomyces cerevisiae S288C
Complex Portal accession: CPX-8171
Also called: POC1-POC2 chaperone complex
Assembly: Heterodimer

Chaperone complex with a role in the early stage assembly of the 26S proteasome (CPX-2262). Binds to the top of the alpha ring as it assembles, on the opposite side to the PBA3-PBA4 complex (CPX-8172) and is assumed to enforce the proper configuration of the ring and prevent the premature binding of other complexes which interact with the core barrel-shaped chamber. Release of the PBA1-PBA2 complex is one of the final stages of proteasome assembly.

Properties: PBA1 and PBA2 share similar overall topologies, with a beta-sheet of four parallel strands extended by antiparallel strands and flanked on both faces by helices.Within the complex, the two proteins are rotated by 80 degrees with both C termini extending away from the heterodimeric core.

Gene Ontology: chaperone complex (GO:0101031); proteasome core complex assembly (GO:0080129); proteasome binding (GO:0070628)

Components:
- ADD66 (Proteasome assembly chaperone 2, UniProt P36040), 1 copy
- PBA1 (Proteasome chaperone 1, UniProt Q05778), 1 copy

Evidence: physical interaction evidence used in manual assertion (ECO:0000353); intact:EBI-46441191
References: PMID 35451017, PMID 22930756, PMID 17707236